Source: MetaCyc pathway diagram

Processes:
1. H+ + lys => CO2 + cadaverine
   catalysed by: DesA; CadA (needs or is activated by PLP) (inhibited by ppGpp, 6-aminohexanoate); Ldc (inhibited by DL -α-difluoromethyllysine, difluoromethylornithine); lysine decarboxylase [chloroplast] (needs or is activated by PLP [chloroplast], Fe2+ [chloroplast]); L-lysine decarboxylase; LdcC (needs or is activated by PLP) (inhibited by pppGpp, putrescine, spermidine, ppGpp); BibA
2. cadaverine + A(H2) + O2 => H2O + N-hydroxycadaverine + H+ + A
   catalysed by: DesB; BibB
3. acetyl-CoA + N-hydroxycadaverine => N-hydroxy-N-acetylcadaverine + coenzyme A
4. ATP + 2 N-hydroxy-N-succinylcadaverine + N-hydroxy-N-acetylcadaverine => AMP + H2O + desferrioxamine B + diphosphate + H+
5. N-hydroxycadaverine + succinyl-CoA => N-hydroxy-N-succinylcadaverine + coenzyme A
   catalysed by: DesC; BibC

The pathway described above is: desferrioxamine B biosynthesis

Identifier: PWY-6376
